Pathway figure: Synapse-specific compartmentalization of signaling cascades for LTP induction in CA3 interneurons
Paper: Synapse-specific compartmentalization of signaling cascades for LTP induction in CA3 interneurons. Emilio J Galván, et al. Neuroscience. ;290:332-345. PMC4362727, Figure 7

Caption: LTP at both synapses mostly containing CI-AMPARs has a strong dependence on presynaptic activation and rise in postsynaptic calcium levels. MF LTP induction requires two sources of calcium: (1) from the extracellular space via L-type VGCCs and (2) via mGluR1 dependent phospholipase C (PLC) pathway to promote IP3-mediated Ca2+ mobilization and the AC-cAMP-PKA signaling cascade (see and for details). In contrast, RC LTP only requires calcium from the activation of NMDARs, and is dependent on CaMKII activation. PKC-dependent signaling modulation is the point of convergence for signaling molecules originating from RC and MF synaptic inputs.
